CDP-abequose biosynthesis (MetaCyc pathway; reactions matched in BKMS-react)

- CDP-abequose synthase (EC 1.1.1.341);  (EC 4.2.1): CDP-alpha-D-abequose + NADP+ = CDP-4-dehydro-3,6-dideoxy-alpha-D-glucose + NADPH + H+
   note: abequose synthase; natural substrates
   ids: KEGG R08711; MetaCyc RXN-9158; BRENDA BR50234
Gene names in square brackets are Swiss-Prot proteins with that EC number.